Xpo7 (MGI:MGI:1929705)
GO-CAM causal activity model. Organism: Mus musculus.

Annotated activities:
- Xpo7 acts causally upstream of or within nucleocytoplasmic transport [author statement supported by traceable reference: PMID 11071879]
- Xpo7 has protein binding; input Rabl2; occurs in testis [physical interaction: PMID 23055941]
- Xpo7 has small GTPase binding [author statement supported by traceable reference: PMID 11071879]